A drug

[Properties]
Formula: C17H24N6O4S
Exact mass: 408.158
Mol weight: 408.4753

[Efficacy]
Thyrotropin-releasing hormone receptor agonist

[Targets]
TRHR

[Pathways of the targets]
Neuroactive ligand-receptor interaction (hsa04080)

Name of this drug: Montirelin (INN)
KEGG drug D02588

[Classification]
Target-based classification of drugs > G Protein-coupled receptors > Rhodopsin family > Thyrotropin-releasing hormone > TRHR

[Comment]
Thyrotropin-releasing hormone
Chemical structure group: DG01347

[Cross-references]
CAS: 90243-66-6
PubChem: 17396759
ChEBI: 31864
LigandBox: D02588
NIKKAJI: J596.952B
